Organism: Streptomyces coelicolor A3(2)
Source: Abasy Atlas

Targets (1):
- SCO0666, catalase: weak evidence

Regulon: SCO7314 regulon
